Organism: Shigella dysenteriae serotype 1 (strain Sd197)

Sub-pathway: lipid IV(A) from (3R)-3-hydroxytetradecanoyl-[acyl-carrier-protein] and UDP-N-acetyl-alpha-D-glucosamine
Step 1 of 6: Acyl-[acyl-carrier-protein]--UDP-N-acetylglucosamine O-acyltransferase, gene lpxA (SDY_0197), UniProt Q32JS8, EC 2.3.1.129
  a (3R)-hydroxyacyl-[ACP] + UDP-N-acetyl-alpha-D-glucosamine = a UDP-3-O-[(3R)-3-hydroxyacyl]-N-acetyl-alpha-D-glucosamine + holo-[ACP] [RHEA:67812]
  Location: Cytoplasm
  Function: Involved in the biosynthesis of lipid A, a phosphorylated glycolipid that anchors the lipopolysaccharide to the outer membrane of the cell.
  Evidence for the pathway: by sequence model
Step 2 of 6: UDP-3-O-acyl-N-acetylglucosamine deacetylase, gene lpxC (SDY_0126), UniProt Q32JZ6, EC 3.5.1.108
  a UDP-3-O-[(3R)-3-hydroxyacyl]-N-acetyl-alpha-D-glucosamine + H2O = a UDP-3-O-[(3R)-3-hydroxyacyl]-alpha-D-glucosamine + acetate [RHEA:67816]
  Cofactors: Zn(2+)
  Function: Catalyzes the hydrolysis of UDP-3-O-myristoyl-N-acetylglucosamine to form UDP-3-O-myristoylglucosamine and acetate, the committed step in lipid A biosynthesis.
  Evidence for the pathway: by sequence model
Step 3 of 6: UDP-3-O-(3-hydroxymyristoyl)glucosamine N-acyltransferase, gene lpxD (SDY_0195), UniProt Q32JT0, EC 2.3.1.191
  a UDP-3-O-[(3R)-3-hydroxyacyl]-alpha-D-glucosamine + a (3R)-hydroxyacyl-[ACP] = a UDP-2-N,3-O-bis[(3R)-3-hydroxyacyl]-alpha-D-glucosamine + holo-[ACP] + H(+) [RHEA:53836]
  UDP-3-O-[(3R)-3-hydroxytetradecanoyl]-alpha-D-glucosamine + (3R)-hydroxytetradecanoyl-[ACP] = UDP-2-N,3-O-bis[(3R)-3-hydroxytetradecanoyl]-alpha-D-glucosamine + holo-[ACP] + H(+) [RHEA:17817]
  Evidence for the pathway: by sequence model
Step 4 of 6: UDP-2,3-diacylglucosamine hydrolase, gene lpxH (SDY_0276), UniProt Q32JL2, EC 3.6.1.54
  UDP-2-N,3-O-bis[(3R)-3-hydroxytetradecanoyl]-alpha-D-glucosamine + H2O = 2-N,3-O-bis[(3R)-3-hydroxytetradecanoyl]-alpha-D-glucosaminyl 1-phosphate + UMP + 2 H(+) [RHEA:25213]
  Cofactors: Mn(2+)
  Location: Cell inner membrane; Peripheral membrane protein; Cytoplasmic side
  Function: Hydrolyzes the pyrophosphate bond of UDP-2,3-diacylglucosamine to yield 2,3-diacylglucosamine 1-phosphate (lipid X) and UMP by catalyzing the attack of water at the alpha-P atom. Involved in the biosynthesis of lipid A, a phosphorylated glycolipid that anchors the lipopolysaccharide to the outer membrane of the cell.
  Evidence for the pathway: by sequence model
Step 5 of 6: Lipid-A-disaccharide synthase, gene lpxB (SDY_0198), UniProt Q32JS7, EC 2.4.1.182
  2-N,3-O-bis[(3R)-3-hydroxytetradecanoyl]-alpha-D-glucosaminyl 1-phosphate + UDP-2-N,3-O-bis[(3R)-3-hydroxytetradecanoyl]-alpha-D-glucosamine = lipid A disaccharide (E. coli) + UDP + H(+) [RHEA:22668]
  a lipid X + a UDP-2-N,3-O-bis[(3R)-3-hydroxyacyl]-alpha-D-glucosamine = a lipid A disaccharide + UDP + H(+) [RHEA:67828]
  Evidence for the pathway: by sequence model
Step 6 of 6: Tetraacyldisaccharide 4'-kinase, gene lpxK (SDY_2343), UniProt Q32E35, EC 2.7.1.130
  a lipid A disaccharide + ATP = a lipid IVA + ADP + H(+) [RHEA:67840]
  Function: Transfers the gamma-phosphate of ATP to the 4'-position of a tetraacyldisaccharide 1-phosphate intermediate (termed DS-1-P) to form tetraacyldisaccharide 1,4'-bis-phosphate (lipid IVA).
  Evidence for the pathway: by sequence model

Pathway: lipid IV(A) biosynthesis (glycolipid biosynthesis) in Shigella dysenteriae serotype 1 (strain Sd197).
